PA1520 regulon
Pseudomonas aeruginosa PAO1, RegPrecise 3

Biological process: Xanthine utilization; Allantoin utilization
Regulator family: GntR/Others
Regulator locus tag: PA1520
Regulog: PA1520 - Pseudomonadaceae
Regulator type: Transcription factor
Size: 16 genes in 10 operons
Method: comparative genomics reconstruction; positions are relative to the first gene's start codon

Regulated operons:
- PA2938. Sites: TTGTATACAT at -151 (score 4); TTGTCTACAG at -117 (score 3.9). Genes: PA2938: Xanthine/uracil permease family protein.
- PA1520. Sites: TTGTATACAA at -237 (score 4.7); TTGTGTACAC at -101 (score 4.3). Genes: PA1520: Transcriptional regulator, GntR family.
- PA1518. Sites: TTGTATACAA at -307 (score 4.7); TTGTATACAA at -125 (score 4.7). Genes: PA1518: 5-hydroxyisourate hydrolase.
- gcl-hyi-garR. Sites: TTGTACCCAA at -259 (score 4); TTGTATACAT at -193 (score 4); TTGTACACAA at -36 (score 4.8). Genes: gcl (PA1502): Glyoxylate carboligase (EC 4.1.1.47); hyi (PA1501): Hydroxypyruvate isomerase (EC 5.3.1.22); garR (PA1500): 2-hydroxy-3-oxopropionate reductase (EC 1.1.1.60).
- PA0165. Site: TTGTGTACAA at -340 (score 4.8). Genes: PA0165: Nucleoside-binding outer membrane protein.
- PA1503. Sites: TTGTGTACAA at -302 (score 4.8); ATGTATACAA at -145 (score 4); TTGGGTACAA at -79 (score 4). Genes: PA1503: GlcG protein.
- PA1507. Site: TTGTATACAA at -170 (score 4.7). Genes: PA1507: Xanthine/uracil permease.
- PA1517-uraO-alc-allA-PA1513. Sites: TTGTATACAA at -257 (score 4.7); TTGTATACAA at -75 (score 4.7). Genes: PA1517: putative uricase; uraO (PA1516): Urate oxidase (EC 1.7.3.3); alc (PA1515): Allantoicase (EC 3.5.3.4); allA (PA1514): Ureidoglycolate hydrolase (EC 3.5.3.19); PA1513: conserved hypothetical membrane protein, paralogue of Y20848.
- PA0476. Sites: TTGTGCACAA at -295 (score 4.8); TTGTATACAA at -68 (score 4.7). Genes: PA0476: Hydantoin permease.
- PA1519. Sites: GTGTACACAA at -283 (score 4.3); TTGTATACAA at -147 (score 4.7). Genes: PA1519: Xanthine/uracil/thiamine/ascorbate permease family protein.
